MNXR96034: R group artificial flux

Reaction: (2E)-hexadecenoyl-CoA (MNXM1104633) [side 1] + FADH2 (MNXM1105762) [side 2] = FAD (MNXM1364149) [side 2] + R group 6 Coenzyme A (MNXM165102) [side 1]
Not balanced or not checked. Transport between compartments.

The same reaction in each source database:
- BiGG ARTFR61_cho (R group artificial flux): Flavin adenine dinucleotide oxidized [mitochondrion] + R group 6 Coenzyme A [cytosol] = Trans-Hexadec-2-enoyl-CoA [cytosol] + Flavin adenine dinucleotide reduced [mitochondrion]
